Increased, secretion of LH from anterior pituitary leads to Hyperplasia, ovarian stromal cells
Key event relationship 1092, AOP-Wiki
Upstream event: Increased, secretion of LH from anterior pituitary
Downstream event: Hyperplasia, ovarian stromal cells

Part of:
- Antiestrogen activity leading to ovarian adenomas and granular cell tumors in the mouse (AOP 165)